D-Glutamine and D-glutamate metabolism in an unnamed organism
Subsystem of hp26695 (BioModels MODEL2404260001), a genome-scale metabolic model of an unnamed organism. It holds 5 reactions and 5 genes.
The model assigns no subsystems; reactions are grouped by the KEGG pathway of their KEGG reaction, so a group may be only a fragment of its pathway.

1. Glutaminase, EC 3.5.1.2, 3.5.1.38, 6.3.5.4, 6.3.5.5
   L-Glutamine + H2O => L-Glutamate + Ammonium  (cytosol)
   Genes: pyrG

2. Glutamate dehydrogenase (NADP), EC 1.4.1.3, 1.4.1.4
   L-Glutamate + H2O + NADP+ <=> 2-Oxoglutarate + H+ + NADPH + Ammonium  (cytosol)
   Genes: gdhA

3. Glutamate racemase, EC 5.1.1.3
   D-Glutamate <=> L-Glutamate  (cytosol)
   Genes: murI

4. UDP-N-acetylmuramoyl-L-alanine synthetase, EC 6.3.2.8
   UDP-N-acetylmuramate + L-Alanine + ATP C10H12N5O13P3 => ADP C10H12N5O10P2 + H+ + Phosphate + UDP-N-acetylmuramoyl-L-alanine  (cytosol)
   Genes: murC

5. UDP-N-acetylmuramoyl-L-alanyl-D-glutamate synthetase, EC 6.3.2.9
   UDP-N-acetylmuramoyl-L-alanine + ATP C10H12N5O13P3 + D-Glutamate => ADP C10H12N5O10P2 + H+ + Phosphate + UDP-N-acetylmuramoyl-L-alanyl-D-glutamate  (cytosol)
   Genes: murD

Genes: gdhA, pyrG, murI, murD, murC